Pathway: (R)-mevalonate biosynthesis
Organism: Methanocaldococcus jannaschii (strain ATCC 43067 / DSM 2661 / JAL-1 / JCM 10045 / NBRC 100440) (Methanococcus jannaschii)

Class: Metabolic intermediate biosynthesis

Sub-pathway: (R)-mevalonate from acetyl-CoA
Step 1 of 3: Acetyl-CoA acetyltransferase, gene MJ1549, UniProt Q58944, EC 2.3.1.9
  2 acetyl-CoA => acetoacetyl-CoA + CoA [RHEA:21036]
  Function: Catalyzes the condensation of two acetyl-coA molecules into acetoacetyl-CoA. Functions in the mevalonate (MVA) pathway leading to isopentenyl diphosphate (IPP), a key precursor for the biosynthesis of isoprenoid compounds that are building blocks of archaeal membrane lipids.
  Evidence for the pathway: by similarity
Step 2 of 3: Hydroxymethylglutaryl-CoA synthase, gene MJ1546, UniProt Q58941, EC 2.3.3.10
  acetoacetyl-CoA + acetyl-CoA + H2O => (3S)-3-hydroxy-3-methylglutaryl-CoA + CoA + H(+) [RHEA:10188]
  Function: Catalyzes the condensation of acetyl-CoA with acetoacetyl-CoA to form 3-hydroxy-3-methylglutaryl-CoA (HMG-CoA). Functions in the mevalonate (MVA) pathway leading to isopentenyl diphosphate (IPP), a key precursor for the biosynthesis of isoprenoid compounds that are building blocks of archaeal membrane lipids.
  Evidence for the pathway: by sequence model
Step 3 of 3: 3-hydroxy-3-methylglutaryl-coenzyme A reductase, gene hmgA (MJ0705), UniProt Q58116, EC 1.1.1.34
  (R)-mevalonate + 2 NADP(+) + CoA = (3S)-3-hydroxy-3-methylglutaryl-CoA + 2 NADPH + 2 H(+) [RHEA:15989]
